MRPS17: innate immunity interactions
Curated in InnateDB. Organism: Homo sapiens.

- RNF2 interacts with MRPS17 (physical association). coimmunoprecipitation, epithelial cell, prostate gland, PMID 24457600